Organism: Escherichia coli K-12 MG1655
Location: Cell inner membrane; Multi-pass membrane protein
General function: Involved in succinate dehydrogenase activity
Specific function: Membrane-anchoring subunit of succinate dehydrogenase (SDH)

## Reactions
Succinic acid + Acceptor <=> Fumaric acid + Reduced acceptor
Succinic acid + Ubiquinone-8 => Fumaric acid + Ubiquinol 8 + Ubiquinol-8
Succinic acid + Coenzyme Q9 => Fumaric acid + Ubiquinol-9
Ubiquinone-0 + Succinic acid => Ubiquinol-0 + Fumaric acid

## Metabolites
FAD; FADH2; Fumaric acid; Hydroquinone; Quinone; Succinic acid; Ubiquinol-1; Ubiquinol-10; Ubiquinol-2; Ubiquinol-3; Ubiquinol-4; Ubiquinol-5; Ubiquinol-6; Ubiquinol-7; Ubiquinol-8; Ubiquinol-9; Ubiquinone-0; Ubiquinone-1; Ubiquinone-10; Ubiquinone-2; Ubiquinone-3; Ubiquinone-4; Ubiquinone-5; Ubiquinone-6; Ubiquinone-7; Ubiquinone-8

## Gene Ontology
Component: cell part; integral to membrane; intrinsic to membrane; membrane part
Function: binding; catalytic activity; cation binding; heme binding; ion binding; iron ion binding; metal ion binding; oxidoreductase activity; oxidoreductase activity, acting on the CH-CH group of donors; succinate dehydrogenase activity; transition metal ion binding
Process: acetyl-CoA catabolic process; acetyl-CoA metabolic process; cellular metabolic process; coenzyme metabolic process; cofactor metabolic process; metabolic process; tricarboxylic acid cycle

## References
PMID 9278503, PMID 15919996, PMID 16738553, PMID 16407191, PMID 8905232, PMID 19710024, PMID 9521736, PMID 6383359, PMID 12560550

Protein: Succinate dehydrogenase hydrophobic membrane anchor subunit (sdhD, b0722, UniProt P0AC44)